Epoxydocosatetraenoate

SwissLipids class SLM:000782311.
Parent class: Docosanoid derivatives
ChEBI: CHEBI:157772
Lipid structures in the class: 4